2-arachidonoyl-sn-glycero-3-phospho-D-myo-inositol 4,5-bisphosphate (cpd47612) in ModelSEED biochemistry

formula C29H46O18P3, charge -5, mass 775.593; SMILES CCCCC/C=C\C/C=C\C/C=C\C/C=C\CCCC(=O)O[C@H](CO)COP(=O)([O-])O[C@@H]1[C@H](O)[C@H](O)[C@@H](OP(=O)([O-])[O-])[C@H](OP(=O)([O-])[O-])[C@H]1O; InChIKey GLUKSHUXVWQCSZ-XGEBHBQISA-I

Synonyms: 2-arachidonoyl-LPI; 2-arachidonoyl-lysophosphatidylinositol

MetaCyc CPD-22224

Formed in:
- H2O + 1-octadecanoyl-2-(5Z,8Z,11Z,14Z)-eicosatetraenoyl-sn-glycero-3-phospho-1D-myo-inositol 4,5-bisphosphate => H+ + ocdca + 2-arachidonoyl-sn-glycero-3-phospho-D-myo-inositol 4,5-bisphosphate (rxn59119)
- H2O + a 1-acyl-2-arachidonoyl-sn-glycero-3-phospho-D-myo-inositol 4,5-bisphosphate <=> Fatty-Acids + 2-arachidonoyl-sn-glycero-3-phospho-D-myo-inositol 4,5-bisphosphate (rxn59132)
Consumed in:
- H2O + 2-arachidonoyl-sn-glycero-3-phospho-D-myo-inositol 4,5-bisphosphate => H+ + Ins(1,4,5)P3 + 2-Arachidonoylglycerol (rxn60167)